Arabidopsis thaliana: enzymatic reactions outside pathways, EC 6.1

Source: AraCyc

Reactions:
- a tRNAVal + L-valine + ATP => an L-valyl-[tRNAVal] + diphosphate + AMP (EC 6.1.1.9; VALINE--TRNA-LIGASE-RXN)
   enzyme: AT1G14610.1, encoded by AT1G14610.1
   enzyme: AT5G16715.1, encoded by AT5G16715.1
   enzyme: AT1G27160.1, encoded by AT1G27160.1
